compound 6 [PMID: 30125504]
Type: synthetic organic

Targets:
- bromodomain containing 4 [BRD4] (inhibitor, inhibition; pIC50 5.6; human; PMID 30125504)
- polo like kinase 1 [PLK1] (inhibitor, inhibition; pIC50 8.0; human; PMID 30125504)